Text mining of the figure suggests these Homo sapiens genes: HGF, RAC1, SHE, GAB1, GRB2, STAT3, MTOR

Caption: Schematic on HGF/C-Met signaling in mesenchymal cells, activating RAS-ERK, RAC1-JNK, PI3K-AKT, and STAT3 pathways to regulate cellular processes. The diagram depicts the HGF/C-Met signaling cascade in mesenchymal cells, highlighting its role in key cellular processes. Upon HGF (Hepatocyte Growth Factor) binding, the C-Met receptor undergoes autophosphorylation, recruiting adaptor proteins Grb2, Gab1, and Shc, which activate multiple downstream pathways. The RAS-RAF-MEK-ERK axis promotes proliferation and differentiation, while RAC1-JNK influences cytoskeletal remodeling and motility. The PI3K-AKT pathway regulates survival and metabolism through mTOR and NF-κB, and STAT3 modulates gene transcription. Collectively, these signaling events drive metastasis, proliferation, survival, invasion, motility, and morphogenesis. The schematic also suggests the potential OC-mediated inhibition of HGF/C-Met signaling, indicating a therapeutic avenue for disrupting oncogenes
Paper: Oleocanthal as a Multifunctional Anti-Cancer Agent: Mechanistic Insights, Advanced Delivery Strategies, and Synergies for Precision Oncology. Shirin Jannati, et al. Int J Mol Sci. 2025 Jun;26(12). PMC12193433, F3
Pathway figure: Schematic on HGF/C-Met signaling in mesenchymal cells, activating RAS-ERK, RAC1-JNK, PI3K-AKT, and STAT3 pathways to regulate cellular processes
